Insulin-Like Growth Factor 2 mRNA-Binding Protein 3 and Its Related Molecules as Potential Biomarkers in Small-Cell Lung Cancer
Insulin-Like Growth Factor 2 mRNA-Binding Protein 3 and Its Related Molecules as Potential Biomarkers in Small-Cell Lung Cancer. Lin Zhu, et al. Biomed Res Int. 2022;2022:5774339. PMC9283012, F3

Kyoto Encyclopedia of Genes and Genomes pathway enrichment analysis of potential target mRNAs.

Automatic matches of the figure's words to Homo sapiens gene names (unchecked): CAMKK2, DDIT3, RAB33B, TGFBR2, BDNF, RAB7A, MAP3K2, ADRA2B, ATP1B3, PPP2CA, PPIF, RPS6KA3, MTMR3, RASA2, CACNA2D2, SLC8A1, PRKCE, RGS2, TP53INP2, PPP2CB, BNIP3, EDNRB, LAMP2, RELB, ADRA2A, MAP3K12, STK3, ULK2, MECOM, RRAGC, DDIT4, PDE3B, CACNB4, TAB2, ADRA2C, CTSB, F2, MEF2C, EDNRA, FGF9, TH, FGF20, WASL, TNF, VAV3, RHOA, NR4A2, WASF2, SEMA6B, LRP6, CFL2, EPHA3, EPHB4, DIAPH2, ITGA4, ROBO2, SEMA3A, PIP4K2B, EZR, DPYSL2, RYK, FYN, EPHA4
Automatic matches of the figure's words to Mus musculus gene names (unchecked): Camkk2, Ddit3, Rab33b, Tgfbr2, Bdnf, Map3k2, Adra2b, Atp1b3, Ppp2ca, Ppif, Rps6ka3, Mtmr3, Rasa2, Cacna2d2, Slc8a1, Prkce, Rgs2, Ppp2cb, Bnip3, Ednrb, Lamp2, Relb, Ir2, Adra2a, Map3k12, Stk3, Ulk2, Mecom, Rragc, Ddit4, Pde3b, Cacnb4, Tab2, Adra2c, Ctsb, F2, Mef2c, Ednra, Fgf9, Th, Fgf20, Wasl, Tnf, Vav3, Rhoa, sal, cy, Nr4a2, Wasf2, Sema6b, Lrp6, Cfl2, Epha3, Ephb4, Diaph2, Itga4, Robo2, Sema3a, Pip4k2b, Ezr, Dpysl2, Ryk, Fyn, Epha4
